Chat (MGI:MGI:88392)
GO-CAM causal activity model. Organism: Mus musculus.

Annotated activities:
- Chat has choline O-acetyltransferase activity [PMID 12533614]
- Chat acts causally upstream of or within rhythmic behavior [PMID 15820692]
- Chat acts causally upstream of or within rhythmic excitation [PMID 15820692]
- Chat acts causally upstream of or within dendrite development (occurs in motor neuron) [PMID 12441053]
- Chat acts causally upstream of or within neuromuscular synaptic transmission [PMID 12441053]
- Chat acts causally upstream of or within establishment of synaptic specificity at neuromuscular junction [PMID 12533614]
- Chat acts causally upstream of or within muscle organ development (results in development of diaphragm) [PMID 12441053]
- Chat acts causally upstream of or within adult walking behavior [PMID 15820692]
- Chat acts causally upstream of or within chemical synaptic transmission [PMID 12533614]
- Chat acts causally upstream of or within neuron differentiation (results in acquisition of features of motor neuron) [PMID 12441053]
Other statements:
- Chat (located in axon (part of neuron)) [PMID 19906978]
- Chat (located in axon) [PMID 20176735]
- Chat (located in cytoplasm) [PMID 24462097]
- Chat (located in mitochondrion) [PMID 18614015]
- Chat (located in neuron projection (part of neuron; part of corpus striatum)) [PMID 12115678]
- Chat (located in neuronal cell body (part of neuron; part of myenteric nerve plexus)) [PMID 9853118]